Relations of Homo sapiens CAPZA2 in Comparative Toxicogenomics Database, through Pathway Commons

CAPZA2 is affected by 1-chloro-2,4-dinitrobenzene; 2,4,6-tribromophenol [PMID 31675489]; 3,3',5,5'-tetrabromobisphenol A [PMID 31675489]; 4,4'-sulfonyldiphenol [PMID 34186270]; Arsenic Trioxide [PMID 20458559]; Bisphenol B [PMID 34186270]; FR900359 [PMID 37730182]; Gold [PMID 25523186]; Nicotine [PMID 16949557]; acetylsalicylic acid [PMID 15928584]; aflatoxin M1 [PMID 30928695]; all-trans-retinoic acid [PMID 33167477]; bisphenol A [PMID 24909818, 31675489, 37567409]; bisphenol F [PMID 34186270]; cisplatin [PMID 21858171]; cobalt dichloride [PMID 19320972]; copper(II) sulfate [PMID 19549813]; coumarin [PMID 35688186]; decabromodiphenyl ether [PMID 31675489]; dicrotophos [PMID 28302478]; doxorubicin [PMID 29385562, 29803840]; ivermectin [PMID 32959892]; methyl methanesulfonate [PMID 23649840]; ozone [PMID 35430440]; perfluorooctane-1-sulfonic acid [PMID 27153767].
CAPZA2 is affected by piroxicam [PMID 21858171]; valproic acid [PMID 25979313].